RHEA:31799: aminopyrimidine aminohydrolase

Enzyme classification: EC 3.5.99.2, aminopyrimidine aminohydrolase
Equation: 4-amino-5-aminomethyl-2-methylpyrimidine + H2O = 4-amino-5-hydroxymethyl-2-methylpyrimidine + NH4(+)
Left side:
- 4-amino-5-aminomethyl-2-methylpyrimidine [4-amino-5-ammoniomethyl-2-methylpyrimidine]: CHEBI:63416; formula C6H11N4, charge 1; SMILES Cc1ncc(C[NH3+])c(N)n1
- H2O [water]: CHEBI:15377; formula H2O, charge 0; SMILES O
Right side:
- 4-amino-5-hydroxymethyl-2-methylpyrimidine: CHEBI:16892; formula C6H9N3O, charge 0; SMILES Cc1ncc(CO)c(N)n1
- NH4(+) [ammonium]: CHEBI:28938; formula H4N, charge 1; SMILES [NH4+]
Reaction SMILES (left to right): CC1=NC=C(C[NH3+])C(N)=N1.[H]O[H]>>CC1=NC=C(CO)C(N)=N1.[H][N+]([H])([H])[H]
Status: approved, chemically balanced.
Cross-references: MetaCyc RXN-12613; KEGG R09993

Enzymes curated in Swiss-Prot (21 proteins, 20 organisms):
- Arabidopsis thaliana (Mouse-ear cress): TH2, Bifunctional TH2 protein, mitochondrial (F4KFT7; experimental; PMID:27677881); TENA_E, Bifunctional TENA-E protein (Q9ASY9; experimental; PMID:25014715)
- Bacillus subtilis (strain 168): tenA, Aminopyrimidine aminohydrolase (P25052; experimental; PMID:17618314)
- Halalkalibacterium halodurans (strain ATCC BAA-125 / DSM 18197 / FERM 7344 / JCM 9153 / C-125) (Bacillus halodurans): tenA, Aminopyrimidine aminohydrolase (Q9K9G8; experimental; PMID:17618314)
- Helicobacter pylori (Campylobacter pylori): tenA, Aminopyrimidine aminohydrolase (A8KRL3; experimental; PMID:19780837)
- Zea mays (Maize): TENA2, Bifunctional TENA2 protein (B6TPF2; experimental; PMID:25014715)
- Glycine max (Soybean) (Glycine hispida): TENA_E, Probable bifunctional TENA-E protein (Q9SWB6; curator inference)
- Staphylococcus aureus (strain COL): tenA, Aminopyrimidine aminohydrolase (Q5HEA5; by similarity)
- Staphylococcus aureus (strain MRSA252): tenA, Aminopyrimidine aminohydrolase (Q6GEY1; by similarity)
- Staphylococcus aureus (strain MSSA476): tenA, Aminopyrimidine aminohydrolase (Q6G7L6; by similarity)
- Staphylococcus aureus (strain MW2): tenA, Aminopyrimidine aminohydrolase (Q7A0C8; by similarity)
- Staphylococcus aureus (strain Mu50 / ATCC 700699): tenA, Aminopyrimidine aminohydrolase (Q99SG3; by similarity)
- Staphylococcus aureus (strain N315): tenA, Aminopyrimidine aminohydrolase (Q7A4F3; by similarity)
- Staphylococcus aureus (strain NCTC 8325 / PS 47): tenA, Aminopyrimidine aminohydrolase (Q2FWG0; by similarity)
- Staphylococcus aureus (strain USA300): tenA, Aminopyrimidine aminohydrolase (Q2FF32; by similarity)
- Staphylococcus aureus (strain bovine RF122 / ET3-1): tenA, Aminopyrimidine aminohydrolase (Q2YUL0; by similarity)
- Staphylococcus carnosus (strain TM300): tenA, Aminopyrimidine aminohydrolase (O54496; by similarity)
- Staphylococcus epidermidis (strain ATCC 12228 / FDA PCI 1200): tenA, Aminopyrimidine aminohydrolase (Q8CNK1; by similarity)
- Staphylococcus epidermidis (strain ATCC 35984 / DSM 28319 / BCRC 17069 / CCUG 31568 / BM 3577 / RP62A): tenA, Aminopyrimidine aminohydrolase (Q5HMC7; by similarity)
- Staphylococcus haemolyticus (strain JCSC1435): tenA, Aminopyrimidine aminohydrolase (Q4L7X6; by similarity)
- Staphylococcus saprophyticus subsp. saprophyticus (strain ATCC 15305 / DSM 20229 / NCIMB 8711 / NCTC 7292 / S-41): tenA, Aminopyrimidine aminohydrolase (Q49Z42; by similarity)

Literature: PMID:25014715, PMID:18054064, PMID:15709744, PMID:15858269, PMID:19780837, PMID:17618314, PMID:21904031
